Left side:
- (6Z)-octadecenamide [petroselinamide]: CHEBI:146168; formula C18H35NO, charge 0; SMILES CCCCCCCCCCC/C=C\CCCCC(N)=O
- H2O [water]: CHEBI:15377; formula H2O, charge 0; SMILES O
Right side:
- (6Z)-octadecenoate [petroselinate]: CHEBI:32375; formula C18H33O2, charge -1; SMILES CCCCCCCCCCC/C=C\CCCCC(=O)[O-]
- NH4(+) [ammonium]: CHEBI:28938; formula H4N, charge 1; SMILES [NH4+]
Reaction SMILES (left to right): CCCCCCCCCCC/C=C\CCCCC(N)=O.[H]O[H]>>CCCCCCCCCCC/C=C\CCCCC(=O)[O-].[H][N+]([H])([H])[H]
Status: approved, chemically balanced.

Enzymes curated in Swiss-Prot (4 proteins, 4 organisms):
- Rattus norvegicus (Rat): Faah, Fatty-acid amide hydrolase 1 (P97612; physiological direction left-to-right; experimental; PMID:11128635)
- Homo sapiens (Human): FAAH, Fatty-acid amide hydrolase 1 (O00519; physiological direction left-to-right; by similarity)
- Mus musculus (Mouse): Faah, Fatty-acid amide hydrolase 1 (O08914; physiological direction left-to-right; by similarity)
- Sus scrofa (Pig): FAAH, Fatty-acid amide hydrolase 1 (Q9TUI8; physiological direction left-to-right; by similarity)

Literature: PMID:11128635

These participants make up RHEA:63008: (6Z)-octadecenamide + H2O = (6Z)-octadecenoate + NH4(+)
Specific form of: a fatty acylamide + H2O = a fatty acid + NH4(+) (RHEA:63032)
